Kinetic measurements of one enzymatic reaction
Abies grandis: (2E,6E)-farnesyl diphosphate synthase (EC 2.5.1.10).
  forward direction; rate law Michaelis-Menten; pH 7, 30 °C; concentration(Mg2+) 0.005 M, concentration(Isopentenyl diphosphate) 0 to 5e-05 M, concentration(Dimethylallyl diphosphate) 0.0001 M, Km(Isopentenyl diphosphate) 1.53e-05 M
  forward direction; rate law Michaelis-Menten; pH 7, 30 °C; concentration(Isopentenyl diphosphate) 5e-05 M, Km(Dimethylallyl diphosphate) 9e-06 M, concentration(Mg2+) 0.005 M, concentration(Dimethylallyl diphosphate) 0 to 0.0001 M
  forward direction; rate law Michaelis-Menten; pH 7, 30 °C; Km(Mg2+) 7.12e-05 M, concentration(Mg2+) 0 to 0.005 M, concentration(Isopentenyl diphosphate) 5e-05 M, concentration(Dimethylallyl diphosphate) 0.0001 M
Abies grandis: (2E,6E)-farnesyl diphosphate synthase (EC 2.5.1.10). Source: Partial purification and characterization of the short-chain prenyltransferases, gernayl diphospate synthase and farnesyl diphosphate synthase, from Abies grandis (grand fir) (PMID 11368347).
  forward direction; cofactor Mn2+; rate law Michaelis-Menten; pH 7, 30 °C; concentration(Isopentenyl diphosphate) 5e-05 M, Km(Mn2+) 4.45e-05 M, concentration(Dimethylallyl diphosphate) 0.0001 M
  forward direction; cofactor Mg2+
Geobacillus stearothermophilus: (2E,6E)-farnesyl diphosphate synthase (EC 2.5.1.10), Q08291. Source: Conversion from farnesyl diphosphate synthase to geranylgeranyl diphosphate synthase by random chemical mutagenesis (PMID 8626566).
  forward direction; recombinant; pH 8.5, 55 °C; concentration(Isopentenyl diphosphate) 0.0001 M, Km(Dimethylallyl diphosphate) 1.29e-05 ± 1.2e-06 M, Vmax 0.0001233 ± 3.017e-05 mol s^-1 g^-1
  forward direction
  forward direction; recombinant; pH 8.5, 55 °C; Vmax 0.0001243 ± 2.45e-05 mol s^-1 g^-1, Km(Isopentenyl diphosphate) 1.17e-05 ± 1.9e-06 M, concentration(Dimethylallyl diphosphate) 0.0005 M

Reaction: Dimethylallyl diphosphate + 2 Isopentenyl diphosphate <-> 2 Diphosphate + trans,trans-Farnesyl diphosphate (SABIO-RK)
MetaNetX Reaction: MNXR131925